membrane-bound hydrogenase subunit mbhJ
KEGG ortholog K18023
Symbol: mbhJ
EC: 1.12.7.2

## Reactions catalysed
  2 Reduced ferredoxin + 2 H+ <=> Hydrogen + 2 Oxidized ferredoxin (R00019)

## Functional classification
  KEGG Orthology (KO) > Not Included in Pathway or Brite > Unclassified: metabolism > Enzymes with EC numbers
  Enzymes > 1. Oxidoreductases > 1.12  Acting on hydrogen as donor > 1.12.7  With an iron-sulfur protein as acceptor > 1.12.7.2  ferredoxin hydrogenase

## Cross-references
  GO: 0008901

## References
  Sapra R et al. Purification and characterization of a membrane-bound hydrogenase from the hyperthermophilic archaeon Pyrococcus furiosus. J Bacteriol 182:3423-8 (2000) doi:10.1128/JB.182.12.3423-3428.2000
